EC 3.4.21.69: Protein C (activated) (BRENDA) (part 3 of 8)
Reaction: degradation of blood coagulation factors Va and VIIIa
Cofactors in Homo sapiens: vitamin K (enzyme is dependent on) [Esmon 1989, Kisiel 1981]; chondroitin sulfate (anticoagulant cofactor for APC) [Fernandez 1999]; dermatan sulfate (anticoagulant cofactor for APC, important physiological cofactor) [Fernandez 1999]; heparan sulfate (anticoagulant cofactor for APC) [Fernandez 1999]; protein S (vitamin K-dependent plasma protein serves as cofactor for the anticoagulant activities of activated protein C) [Cvirn 2002]; protein S (from human plasma, interacts with the autolysis loop of the enzyme) [Qureshi 2008]; protein S (the cofactor is active as free protein and in complex with C4b binding protein, the latter shows a less potent effect, activation up to 10fold, but the complex inhibits proteolysis at Arg506 by 3-4fold, overview) [Maurissen 2008]; protein S (complexed witht the activated protein C, increases the activity 6-10fold) [Khrenov 2006]; protein S (required, activates, the position of APC Gla domain residues is critical for protein S enhancement of APC activity and EPCR recognition, binding structure, overview) [Preston 2006]; protein S (inhibits the inhibition of factor Va cleavage by factor Xa, factor Xa and protein S interact with distinct sites on FVa) [Norstrom 2006]; protein S (stimulates, partially prevents the inhibition of the enzyme by prothrombin) [Tran 2008]; protein S not only down-regulates factor VIIIa activity as a cofactor of activated protein C, but also directly impairs the assembly of the factor Xase complex, independent of activated protein C, in a competitive interaction between factor IXa and factor VIIIa [Takeyama 2008]; presence of the APC cofactor, protein S, thrombomodulin, endothelial protein C receptor and a phospholipid surface are important for the expression of anticoagulant APC activity, mechanism, overview [Wildhagen 2011]; vitamin K (dependent on) [Wildhagen 2011]; protein S [Quinn 2015]
Metals and ions in Homo sapiens: Ca2+ (contains gamma-carboxyglutamic acid residues required for Ca2+-dependent membrane binding) [Esmon 1989]; Ca2+ [Yang 2002, Schmidt 2002, Qureshi 2008, Maurissen 2008, Khrenov 2006, Tran 2008, Cimenti 2007]; Ca2+ (required for optimal activity) [He 1999]; Na+ (required for optimal activity) [He 1999]; Na+ [Schmidt 2002]; Ca2+ (required) [Preston 2006, Norstrom 2006, Yang 2007, Yegneswaran 2007, Mosnier 2007]; Mn2+ [Yegneswaran 2007]; Ca2+ (required, calcium enhances the amidolytic activity of APC by 2fold, the Ca2+ and Na+ metal ion-binding sites are linked energetically) [Bae 2007]; Na+ (the amidolytic activity of APC is strictly dependent on Na+, the Ca2+ and Na+ metal ion-binding sites are linked energetically) [Bae 2007]; Ca2+ (the activated enzyme induces cytsolic Ca2+ signals, mechanism) [Slofstra 2006]; Ca2+ (significantly increases recombinant activated protein C binding to the neutrophil surface) [Elphick 2009]; Mg2+ (significantly increases recombinant activated protein C binding to the neutrophil surface) [Elphick 2009]; Mn2+ (significantly increases recombinant activated protein C binding to the neutrophil surface) [Elphick 2009]; Ca2+ (the presence of Ca2+ is essential for Zn2+ to enhance protein C activation because Zn2+ alone fails to support protein C activation) [Sen 2010]; Zn2+ (Zn2+ enhances the binding of protein C/activated protein C to endothelial cell protein C receptor on endothelial cells by increasing the binding affinities. Zn2+ binding induces conformational changes in protein C/APC. Zn2+ binding to APC inhibits the amidolytic activity of APC, but the inhibition is reversed by Ca2+. Zn2+ increases the rate of APC generation on endothelial cells in the presence of physiological concentrations of Ca2+, but does not further enhance increased APC generation obtained in the presence of physiological concentrations of Mg2+ with Ca2+. Zn2+ has no effect on the anticoagulant activity of APC. Zn2+ enhances APC-mediated activation of protease activated receptor 1 and p44/42 MAPK) [Sen 2010]; Ca2+ (a group of four or five divalent cation binding sites in the Gla-domain show a high specificity for Ca2+. Ca2+ interactions are essential for the anticoagulant functions of APC and are influenced by mutations in different regions of the Gla-domain) [Wildhagen 2011]; Ca2+ (decreases the binding affinity of APC and Tie2 at 1 mM and 1-12 h) [Minhas 2017]
Activators (+) in Homo sapiens: Phospholipid (accelerates cleavages at Arg506, Arg679 and Arg306 to a different extent) [Nicolaes 1995]; certoparin (clinical LMWH enhances activity) [Fernandez 1999]; dalteparin (clinical LMWH enhances activity) [Fernandez 1999]; dermatan sulfate (shows potent APC enhancing effect) [Fernandez 1999]; enoxaparin (clinical LMWH enhances activity) [Fernandez 1999]; glycosaminoglycan (enhances activity with factor V but not with factor Va as substrate) [Fernandez 1999]; LMW heparin (enhances the anticoagulant action of activated protein C) [Fernandez 1999]; nadroparin (clinical LMWH enhances activity) [Fernandez 1999]; tinzaparin (clinical LMWH enhances activity) [Fernandez 1999]; cholesterol (in phosphatidylcholine/phosphatidylserine vesicles, cholesterol enhances Factor Va inactivation and the rate of cleavage by enzyme both at R506 and R306) [Pecheniuk 2005]; dermatan sulfate (and oligosaccharide derivatives, all enhance enzyme activity. Most active dermatan sulfate-derived oligosaccharide increases enzyme activity by about 80%) [Ji 2004]; polysulfated dermatan sulfate (more active than dermatan sulfate-derived oligosaccharide on basis of comparable molecular weight. Most active polysulfated dermatan sulfate has a molecular weight of 2749 and increases enzyme activity by about 230%) [Ji 2004]; protein S (the cofactor is active as free protein and in complex with C4b binding protein, the latter shows a less potent effect, activation up to 10fold, but the complex inhibits proteolysis at Arg506 by 3-4fold, overview) [Maurissen 2008]; phosphatidylcholine (as phospholipid vesicles with 80% phosphatidylcholine and 20% phosphatidylserine, specific binding to the enzyme of anionic phospholipid vesicles passed over the protein C surface, defective phospholipid binding of mutant variants also resulted in severely impaired anticoagulant activity in protein C-deficient plasma) [Preston 2006]; phosphatidylserine (as phospholipid vesicles with 80% phosphatidylcholine and 20% phosphatidylserine, specific binding to the enzyme of anionic phospholipid vesicles passed over the protein C surface, defective phospholipid binding of mutant variants also resulted in severely impaired anticoagulant activity in protein C-deficient plasma) [Preston 2006]; factor Xa (stimulates factor Va cleavage at Arg306, but inhibits the cleavage at Arg506 20fold, overview, factor Xa and protein S interact with distinct sites on factor Va) [Norstrom 2006]; Phospholipids [Varfaj 2007, Yegneswaran 2007]
Activators (+) in Homo sapiens: vitamin K (dependent on) [Yang 2007, Minhas 2017]; the antiapoptotic effect of activated protein C requires its serine protease domain and is dependent on the endothelial cell protein C receptor and protease-activated receptor-1 [Stephenson 2006]; p38 MAPK activation is required for recombinant activated protein C-mediated up-regulation of interleukin-10. Endothelial protein C receptor and protease-activated receptor-1 are required for the upregulation of interleukin-10 by recombinant activated protein C, whereas JRK 1495, JRK 1535, or ATAP-2 have no effect [Toltl 2008]; concentration of the APC-protein C inhibitor complex is increased in hypercoagulable states and is therefore a sensitive indicator of the degree of activation of blood coagulation [Bakoush 2008]; activated protein C-protein C inhibitor complex is significantly higher in all abdominal aortic aneurysm cohorts compared with the control group [Koelbel 2008]; protein S (the cofactor function of protein S is weak in purified systems, only enhancing the rate of APC inactivation of factor Va twofold as compared with the inactivation of the cofactor by APC alone) [Barhoover 2011]; Phospholipid [Nicolaes 2010]; protein S (the protein S effect is aPC-dependent) [Kim 2010]; Phospholipid (vesicles of 20% phosphatidylserine, 40% phosphatidylcholine, and 40% phosphatidylethanolamine) [Deangelis 2011]; ProTac (a protein C-activating agent) [Satou 2015]; endothelial cell protein C receptor (activation of protein C is potentiated by the presence of the endothelial cell protein C receptor (EPCR), which binds protein C with high affinity and increases the rate of protein C activation by about 20fold in vivo) [Quinn 2015]; the physiologic mechanism for protein C activation involves proteolysis at Arg169 in EPCR-bound protein C by thrombomodulin-bound thrombin [Griffin 2018]
Inhibitors (-) in Homo sapiens: Benzamidine hydrochloride [Kisiel 1981]; diisopropyl fluorophosphate [Kisiel 1981]; phenylmethylsulfonyl fluoride [Kisiel 1981]; 4-Amino-D-Phe-Pro-Arg-CH2Cl [Stone 1985]; Ala-Phe-Arg-CH2Cl [Stone 1985]; D-Phe-Pro-Arg-CH2Cl [Stone 1985]; D-Tyr-Pro-Arg-CH2Cl [Stone 1985]; I2-D-Phe-Pro-Arg-CH2Cl [Stone 1985]; Ile-Leu-Arg-CH2Cl [Stone 1985]; Ile-Pro-Arg-CH2Cl [Stone 1985]; Phe-Ala-Arg-CH2Cl [Stone 1985]; Phe-Phe-Arg-CH2Cl [Stone 1985]; Tyr-Phe-Arg-CH2Cl [Stone 1985]; Val-Val-Arg-CH2Cl [Stone 1985]; Protein C inhibitor (is a potent inhibitor of the protein C anticoagulant pathway at the levels of both zymogen activation and enzyme inhibition) [Rezaie 1995]; Platelet plasminogen activator inhibitor reacts with the enzyme to yield both, an SDS-stable complex and a modified inhibitor [Fay 1989]; alpha1-antitrypsin major physiological inhibitor [Heeb 1988]; Monoclonal antibodies to human protein C positions of some monoclonal antibody-binding sites in the protein C molecule [Suzuki 1985]; Protein C inhibitor (inhibits activated protein C by forming an enzyme-inhibitor complex accompanied with the proteolytic modification of the inhibitor by the enzyme) [Suzuki 1984]; Protein C inhibitor (is the only inhibitor in plasma against activated protein C) [Suzuki 1983]; Protein C inhibitor (bovine plasma protein C inhibitor is structural and functional homologous to human plasma protein C inhibitor) [Suzuki 1990]; alpha1-antitrypsin [Rezaie 1993]; Macromolecular inhibitor (conversion of glutamic acid 192 to glutamine in activated protein C increases the reactivity towards macromolecular inhibitors) [Rezaie 1993]; alpha1-antitrypsin (P1-Arg-alpha1-antitrypsin) [Hermans 1993]; antithrombin III [Hermans 1993]; Mutants of alpha1-antichymotrypsin with P1 arginine residue [Hermans 1993]; Protease nexin I [Hermans 1993]; Protein C inhibitor [Hermans 1993, Koelbel 2008]; Aprotinin [Taby 1990]; Protein C inhibitor purification [Pratt 1989]; factor IX does not inhibit the anticoagulant activity of APC in plasma [Smirnov 1999]; prothrombin [Smirnov 1999]; protein C inhibitor PCI (inhibition stimulated by heparin) [Friedrich 2001]; alpha-2-Macroglobulin [Cvirn 2002]; heparin (heparin forms a complex with enzyme and inhibits optimal docking at Arg506 of substrate factor Va, instead promoting association between factor Va and enzyme at position Arg306) [Nicolaes 2004]; Phe-Pro-Arg-chloromethylketone [Maurissen 2008]; protein S (the cofactor is active as free protein and in complex with C4b binding protein, the latter shows a less potent effect, activation up to 10fold, but the complex inhibits proteolysis at Arg506 by 3-4fold, overview) [Maurissen 2008]
Inhibitors (-) in Homo sapiens: wild-type inactive protein C and inactive protein C mutant S360A inhibit the binding of activated protein C to the endothelial protein C receptor [Feistritzer 2006]; factor Xa (stimulates factor Va cleavage at Arg306, but inhibits the cleavage at Arg506 20fold, which is counteracted by protein S, overview, factor Xa and protein S interact with distinct sites on factor Va) [Norstrom 2006]; Protein C inhibitor (inhibits wild-type enzyme and mutants E167A and E170A) [Yang 2007]; peptide VP311-325 (a peptide comprising residues 311-325 in factor Va, potent inhibition of factor Va-dependent prothrombin activation by factor Xa in the absence of APC, the peptide also inhibits the inactivation of factor Va by APC by APC-dependent cleavage of both Arg506 and Arg306, thus inhibits cleavage of wild-type factor Va and of the mutant R306Q and R506Q, overview) [Yegneswaran 2007]; prothrombin (addition results in a 10fold decreased inactivation rate in absence and 4fold in presence of protein S, overview) [Tran 2008]; inhibitor structure-activity relationship, overview [De Nanteuil 2006]; N-(4-[2-[(4-carbamimidoylbenzyl)carbamoyl]-2,3-dihydro-1H-inden-2-yl]-2,2-dimethyl-4-oxobutyl)glycine [De Nanteuil 2006]; N-(4-[2-[(4-carbamimidoylbenzyl)carbamoyl]-2,3-dihydro-1H-inden-2-yl]-2-cyclohexyl-4-oxobutyl)glycine [De Nanteuil 2006]; N-(4-[2-[(4-carbamimidoylbenzyl)carbamoyl]-2,3-dihydro-1H-inden-2-yl]-4-oxobutyl)glycine [De Nanteuil 2006]; N-[(2R)-2-(2-[2-[(4-carbamimidoylbenzyl)carbamoyl]-2,3-dihydro-1H-inden-2-yl]-2-oxoethyl)-3-methylpentyl]glycine [De Nanteuil 2006]; N-[(2R)-2-(2-[2-[(4-carbamimidoylbenzyl)carbamoyl]-2,3-dihydro-1H-inden-2-yl]-2-oxoethyl)-4-methylpentyl]glycine [De Nanteuil 2006]; N-[(2R)-2-benzyl-4-[2-[(4-carbamimidoylbenzyl)carbamoyl]-2,3-dihydro-1H-inden-2-yl]-4-oxobutyl]glycine [De Nanteuil 2006]; N-[(2R)-4-[2-[(4-carbamimidoylbenzyl)carbamoyl]-2,3-dihydro-1H-inden-2-yl]-2-(cyclohexylmethyl)-4-oxobutyl]glycine [De Nanteuil 2006]; N-[(2R)-4-[2-[(4-carbamimidoylbenzyl)carbamoyl]-2,3-dihydro-1H-inden-2-yl]-2-ethyl-4-oxobutyl]glycine [De Nanteuil 2006]; N-[(2R)-4-[2-[(4-carbamimidoylbenzyl)carbamoyl]-2,3-dihydro-1H-inden-2-yl]-2-methyl-4-oxobutyl]glycine [De Nanteuil 2006]; N-[(2S)-2-(2-[2-[(4-carbamimidoylbenzyl)carbamoyl]-2,3-dihydro-1H-inden-2-yl]-2-oxoethyl)-3,3-dimethylbutyl]glycine [De Nanteuil 2006]; N-[(2S)-2-([1-benzyl-2-[(4-carbamimidoylbenzyl)amino]-2-oxoethyl]carbamoyl)-3-methylbutyl]glycine [De Nanteuil 2006]; N-[(2S)-2-([2-[(4-carbamimidoylbenzyl)amino]-1-(2,3-dihydro-1H-inden-2-yl)-2-oxoethyl]carbamoyl)-3-methylbutyl]glycine [De Nanteuil 2006]
Inhibitors (-) in Homo sapiens: N-[(2S)-2-([2-[(4-carbamimidoylbenzyl)amino]-1-(diphenylmethyl)-2-oxoethyl]carbamoyl)-3-methylbutyl]glycine [De Nanteuil 2006]; N-[(2S)-2-([2-[(4-carbamimidoylbenzyl)carbamoyl]-2,3-dihydro-1H-cyclopenta[a]naphthalen-2-yl]carbamoyl)-3-methylbutyl]glycine [De Nanteuil 2006]; N-[(2S)-2-([2-[(4-carbamimidoylbenzyl)carbamoyl]-2,3-dihydro-1H-cyclopenta[b]naphthalen-2-yl]carbamoyl)-3-methylbutyl]glycine [De Nanteuil 2006]; N-[(2S)-2-([2-[(4-carbamimidoylbenzyl)carbamoyl]-2,3-dihydro-1H-phenalen-2-yl]carbamoyl)-3-methylbutyl]glycine [De Nanteuil 2006]; N-[(2S)-2-([2-[(4-carbamimidoylbenzyl)carbamoyl]-5,6-dimethoxy-2,3-dihydro-1H-inden-2-yl]carbamoyl)-3-methylbutyl]glycine [De Nanteuil 2006]; N-[(2S)-2-([6-[(4-carbamimidoylbenzyl)carbamoyl]-6,7-dihydro-5H-cyclopenta[b]pyridin-6-yl]carbamoyl)-3-methylbutyl]glycine [De Nanteuil 2006]; N-[(2S)-2-([6-[(4-carbamimidoylbenzyl)carbamoyl]-6,7-dihydro-5H-cyclopenta[c]pyridin-6-yl]carbamoyl)-3-methylbutyl]glycine [De Nanteuil 2006]; N-[(2S)-2-([6-[(4-carbamimidoylbenzyl)carbamoyl]-6,7-dihydro-5H-dibenzo[a,c][7]annulen-6-yl]carbamoyl)-3-methylbutyl]glycine [De Nanteuil 2006]; N-[(2S)-4-[2-[(4-carbamimidoylbenzyl)carbamoyl]-2,3-dihydro-1H-inden-2-yl]-2-(1-methylethyl)-4-oxobutyl]glycine [De Nanteuil 2006]; N-[(2S)-4-[2-[(4-carbamimidoylbenzyl)carbamoyl]-2,3-dihydro-1H-inden-2-yl]-2-cyclohexyl-4-oxobutyl]glycine [De Nanteuil 2006]; N-[[1-(2-[2-[(4-carbamimidoylbenzyl)carbamoyl]-2,3-dihydro-1H-inden-2-yl]-2-oxoethyl)cyclopentyl]methyl]glycine [De Nanteuil 2006]; addition of blocking mAbs against beta1 or beta3 integrins partially displaces recombinant activated protein C from the cell surface. Cyclic RGD peptide Ac-c[(Pen)-Tyr(Me)-Ala-Arg-Gly-Asp-Asn-Tic-Cys]NH2 also significantly inhibits recombinant activated protein C binding, whereas blocking anti-beta2 integrin (non-RGD binding integrin) mAb has no effect [Elphick 2009]; Phe-Pro-Arg-chloromethylketone (inhibits the active site of recombinant activated protein C) [Toltl 2008]; Protein C inhibitor (inactivates) [Bakoush 2008]; DAN-Glu-Gly-Arg-CMK (dansyl-glutamyl-glycyl-arginyl-chloromethylketone, blocks the enzyme) [Schuepbach 2011]; Zn2+ (Zn2+ enhances the binding of protein C/activated protein C to endothelial cell protein C receptor on endothelial cells by increasing the binding affinities. Zn2+ binding induces conformational changes in protein C/APC. Zn2+ binding to APC inhibits the amidolytic activity of APC, but the inhibition is reversed by Ca2+. Zn2+ increases the rate of APC generation on endothelial cells in the presence of physiological concentrations of Ca2+, but does not further enhance increased APC generation obtained in the presence of physiological concentrations of Mg2+ with Ca2+. Zn2+ has no effect on the anticoagulant activity of APC. Zn2+-mediated inhibition of APC amidolytic activity rather than the direct inhibition of protein C activation) [Sen 2010]
Inhibitors (-) in Homo sapiens: binding of APC(S360A) to FVa is not affected by protein S [Nicolaes 2010]; prothrombin (inhibits the binding of APC(S360A) to FVa) [Nicolaes 2010]; design, synthesis, and structure-activity relationship of a series of activated protein C inhibitors with selectivity against thrombin by a basic and/or aromatic functionality for binding to the S2 pocket, for the treatment of haemophilia [Bach 2014]; N-(2-carboxyethyl)-3-cyclohexyl-L-alanyl-N-(4-carbamimidoylbenzyl)argininamide [Bach 2014]; N-(4-carbamimidoylbenzyl)-2-[(3-cyclohexyl-L-alanyl)amino]-4-(piperidin-4-yl)butanamide [Bach 2014]; N-(carboxymethyl)-3-cyclohexyl-D-alanyl-4-(aminomethyl)-N-(4-carbamimidoylbenzyl)phenylalaninamide [Bach 2014]; N-(carboxymethyl)-3-cyclohexyl-D-alanyl-4-amino-N-(4-carbamimidoylbenzyl)-D-phenylalaninamide [Bach 2014]; N-(carboxymethyl)-3-cyclohexyl-D-alanyl-N-(4-carbamimidoylbenzyl)-4-cyanophenylalaninamide [Bach 2014]; N-(carboxymethyl)-3-cyclohexyl-D-alanyl-N-(4-carbamimidoylbenzyl)-D-phenylalaninamide [Bach 2014]; N-(carboxymethyl)-3-cyclohexyl-D-alanyl-N-(4-carbamimidoylbenzyl)-D-tyrosinamide [Bach 2014]; N-(carboxymethyl)-3-cyclohexyl-L-alanyl-N-(4-carbamimidoylbenzyl)-3-piperidin-4-ylalaninamide [Bach 2014]; N-(carboxymethyl)-3-cyclohexyl-L-alanyl-N-(4-carbamimidoylbenzyl)-3-pyrrolidin-2-yl-D-alaninamide [Bach 2014]; N-(carboxymethyl)-3-cyclohexyl-L-alanyl-N-(4-carbamimidoylbenzyl)-3-pyrrolidin-2-yl-L-alaninamide [Bach 2014]; N-(carboxymethyl)-3-cyclohexyl-L-alanyl-N-(4-carbamimidoylbenzyl)argininamide [Bach 2014]; N-[(1S)-2-([1-[(4-carbamimidoylbenzyl)amino]-1-oxo-4-(piperidin-4-yl)butan-2-yl]amino)-1-cyclohexyl-2-oxoethyl]glycine [Bach 2014]; N-[(1S)-2-([2-[(4-carbamimidoylbenzyl)carbamoyl]-2,3-dihydro-1H-inden-2-yl]amino)-1-cyclohexyl-2-oxoethyl]glycine (the compound shows a 21fold selectivity for activated protein C over thrombin) [Bach 2014]; N-[(2S)-1-([1-[(4-carbamimidoylbenzyl)amino]-1-oxo-4-(piperidin-4-yl)butan-2-yl]amino)-3-cyclohexyl-1-oxopropan-2-yl]glycine (the compound shows a 23fold selectivity for activated protein C over thrombin) [Bach 2014]; N-[(2S)-1-[[(1S)-2-[(4-carbamimidoylbenzyl)amino]-2-oxo-1-(piperidin-4-yl)ethyl]amino]-3-cyclohexyl-1-oxopropan-2-yl]glycine [Bach 2014]; N2-[(2S)-2-amino-2-cyclohexylacetyl]-N-(4-carbamimidoylbenzyl)argininamide [Bach 2014]; [[(2R)-1-[[(2R)-1-[(4-carbamimidoylbenzyl)amino]-3-(naphthalen-1-yl)-1-oxopropan-2-yl]amino]-3-cyclohexyl-1-oxopropan-2-yl]amino]acetic acid (non-preferred name) [Bach 2014]
Inhibitors (-) in Homo sapiens: [[(2R)-1-[[(2R)-1-[(4-carbamimidoylbenzyl)amino]-3-(naphthalen-2-yl)-1-oxopropan-2-yl]amino]-3-cyclohexyl-1-oxopropan-2-yl]amino]acetic acid (non-preferred name) [Bach 2014]; alpha1-anti-trypsin (APC inhibition by its principal plasma inhibitor alpha1-anti-trypsin) [Quinn 2015]
IC50 in Homo sapiens: 0.0001 mM for N-[(2R)-4-[2-[(4-carbamimidoylbenzyl)carbamoyl]-2,3-dihydro-1H-inden-2-yl]-2-(cyclohexylmethyl)-4-oxobutyl]glycine [De Nanteuil 2006]; 0.00025 mM for N-[(2S)-2-([2-[(4-carbamimidoylbenzyl)carbamoyl]-2,3-dihydro-1H-cyclopenta[a]naphthalen-2-yl]carbamoyl)-3-methylbutyl]glycine [De Nanteuil 2006]; 0.00035 mM for N-[(2S)-2-([2-[(4-carbamimidoylbenzyl)amino]-1-(2,3-dihydro-1H-inden-2-yl)-2-oxoethyl]carbamoyl)-3-methylbutyl]glycine [De Nanteuil 2006]; 0.00043 mM for N-[(2S)-2-([2-[(4-carbamimidoylbenzyl)carbamoyl]-2,3-dihydro-1H-phenalen-2-yl]carbamoyl)-3-methylbutyl]glycine [De Nanteuil 2006]; 0.00071 mM for N-[(2S)-2-([1-benzyl-2-[(4-carbamimidoylbenzyl)amino]-2-oxoethyl]carbamoyl)-3-methylbutyl]glycine [De Nanteuil 2006]; 0.00075 mM for N-[(2R)-2-(2-[2-[(4-carbamimidoylbenzyl)carbamoyl]-2,3-dihydro-1H-inden-2-yl]-2-oxoethyl)-4-methylpentyl]glycine [De Nanteuil 2006]; 0.0008 mM for N-[(2S)-4-[2-[(4-carbamimidoylbenzyl)carbamoyl]-2,3-dihydro-1H-inden-2-yl]-2-(1-methylethyl)-4-oxobutyl]glycine [De Nanteuil 2006]; 0.00082 mM for N-[(2S)-4-[2-[(4-carbamimidoylbenzyl)carbamoyl]-2,3-dihydro-1H-inden-2-yl]-2-cyclohexyl-4-oxobutyl]glycine [De Nanteuil 2006]; 0.0011 mM for N-[(2S)-2-([6-[(4-carbamimidoylbenzyl)carbamoyl]-6,7-dihydro-5H-cyclopenta[b]pyridin-6-yl]carbamoyl)-3-methylbutyl]glycine [De Nanteuil 2006]; 0.00112 mM for N-[(2R)-2-(2-[2-[(4-carbamimidoylbenzyl)carbamoyl]-2,3-dihydro-1H-inden-2-yl]-2-oxoethyl)-3-methylpentyl]glycine [De Nanteuil 2006]; 0.0017 mM for N-[(2S)-2-([6-[(4-carbamimidoylbenzyl)carbamoyl]-6,7-dihydro-5H-cyclopenta[c]pyridin-6-yl]carbamoyl)-3-methylbutyl]glycine [De Nanteuil 2006]; 0.00204 mM for N-[(2R)-4-[2-[(4-carbamimidoylbenzyl)carbamoyl]-2,3-dihydro-1H-inden-2-yl]-2-ethyl-4-oxobutyl]glycine [De Nanteuil 2006]; 0.00383 mM for N-[(2S)-2-(2-[2-[(4-carbamimidoylbenzyl)carbamoyl]-2,3-dihydro-1H-inden-2-yl]-2-oxoethyl)-3,3-dimethylbutyl]glycine [De Nanteuil 2006]; 0.00908 mM for N-[(2R)-4-[2-[(4-carbamimidoylbenzyl)carbamoyl]-2,3-dihydro-1H-inden-2-yl]-2-methyl-4-oxobutyl]glycine [De Nanteuil 2006]; 0.00928 mM for N-[(2S)-2-([2-[(4-carbamimidoylbenzyl)carbamoyl]-2,3-dihydro-1H-cyclopenta[b]naphthalen-2-yl]carbamoyl)-3-methylbutyl]glycine [De Nanteuil 2006]; 0.01091 mM for N-[(2S)-2-([2-[(4-carbamimidoylbenzyl)carbamoyl]-5,6-dimethoxy-2,3-dihydro-1H-inden-2-yl]carbamoyl)-3-methylbutyl]glycine [De Nanteuil 2006]; 0.01125 mM for N-[(2R)-2-benzyl-4-[2-[(4-carbamimidoylbenzyl)carbamoyl]-2,3-dihydro-1H-inden-2-yl]-4-oxobutyl]glycine [De Nanteuil 2006]

References:
[Esmon 1989] Esmon, C.T. The roles of protein C and thrombomodulin in the regulation of blood coagulation (1989), J. Biol. Chem., 264, 4743-4746.
[Kisiel 1981] Kisiel, W.; Davie, E.W. Protein C (1981), Methods Enzymol., 80, 320-332.
[Stone 1985] Stone, S.R.; Hofsteenge, J. Specificity of activated human protein C (1985), Biochem. J., 230, 497-502.
[Nicolaes 1995] Nicolaes, G.A.F.; Tans, G.; Thomassen, C.L.G.D.; Hemker, H.C.; Pabinger, I.; Varadi, K.; Schwarz, H.P.; Rosing, J. Peptide bond cleavages and loss of functional activity during inactivation of factor Va and factor VaR506Q by activated protein C (1995), J. Biol. Chem., 270, 21158-21166.
[Rezaie 1995] Rezaie, A.R.; Cooper, S.T.; Church, F.C.; Esmon, C.T. Protein C inhibitor is a potent inhibitor of the thrombin-thrombomodulin complex (1995), J. Biol. Chem., 270, 25336-25339.
[Fay 1989] Fay, W.P.; Owen, W.G. Platelet plasminogen activator inhibitor: purification and characterization of interaction with plasminogen activators and activated protein C (1989), Biochemistry, 28, 5773-5778.
[Heeb 1988] Heeb, M.J.; Griffin, J.H. Physiologic inhibition of human activated protein C by alpha 1-antitrypsin (1988), J. Biol. Chem., 263, 11613-11616.
[Suzuki 1985] Suzuki, K.; Matsuda, Y.; Kusumoto, H.; Nishioka, J.; Terada, M.; Yamashita, T.; Hashimoto, S. Monoclonal antibodies to human protein C: effects on the biological activity of activated protein C and the thrombin-catalyzed activation of protein C1 (1985), J. Biochem., 97, 127-138.
[Suzuki 1984] Suzuki, K.; Nishioka, J.; Kusumoto, H.; Hashimoto, S. Mechanism of inhibition of activated protein C by protein C inhibitor (1984), J. Biochem., 95, 187-195.
[Suzuki 1983] Suzuki, K.; Nishioka, J.; Hashimoto, S. Protein C inhibitor. Purification from human plasma and characterization (1983), J. Biol. Chem., 258, 163-168.
[Suzuki 1990] Suzuki, K.; Kusumoto, H.; Nishioka, J.; Komiyama, Y. Bovine plasma protein C inhibitor with structural and functional homologous properties to human plasma protein C inhibitor (1990), J. Biochem., 107, 381-388.
[Rezaie 1993] Rezaie, A.R.; Esmon, C.T. Conversion of glutamic acid 192 to glutamine in activated protein C changes the substrate specificity and increases reactivity toward macromolecular inhibitors (1993), J. Biol. Chem., 268, 19943-19948.
[Hermans 1993] Hermans, J.M.; Stone, S.R. Interaction of activated protein C with serpins (1993), Biochem. J., 295, 239-245.
[Taby 1990] Taby, O.; Chabbat, J.; Steinbuch, M. Inhibition of activated protein C by aprotinin and the use of the insolubilized inhibitor for its purification (1990), Thromb. Res., 59, 27-35.
[Pratt 1989] Pratt, C.W.; Macik, B.G.; Church, F.C. Protein C inhibitor: purification and proteinase reactivity (1989), Thromb. Res., 53, 595-602.
[Yang 2002] Yang, L.; Manithody, C.; Rezaie, A.R. Contribution of basic residues of the 70-80-loop to heparin binding and anticoagulant function of activated protein C (2002), Biochemistry, 41, 6149-6157.
[Smirnov 1999] Smirnov, M.D.; Safa, O.; Esmon, N.L.; Esmon, C.T. Inhibition of activated protein C anticoagulant activity by prothrombin (1999), Blood, 94, 3839-3846.
[He 1999] He, X.; Rezaie, A.R. Identification and characterization of the sodium-binding site of activated protein C (1999), J. Biol. Chem., 274, 4970-4976.
[Friedrich 2001] Friedrich, U.; Blom, A.M.; Dahlbaeck, B.; Villoutreix, B.O. Structural and energetic characteristics of the heparin-binding site in antithrombotic protein C (2001), J. Biol. Chem., 276, 24122-24128.
[Schmidt 2002] Schmidt, A.E.; Padmanabhan, K.; Underwood, M.C.; Bode, W.; Mather, T.; Bajaj, S.P. Thermodynamic linkage between the S1 site, the Na+ site, and the Ca2+ site in the protease domain of human activated protein C (APC). Sodium ion in the APC crystal structure is coordinated to four carbonyl groups from two separate loops (2002), J. Biol. Chem., 277, 28987-28995.
[Fernandez 1999] Fernandez, J.A.; Petaja, J.; Griffin, J.H. Dermatan sulfate and LMW heparin enhance the anticoagulant action of activated protein C (1999), Thromb. Haemost., 82, 1462-1468.
[Cvirn 2002] Cvirn, G.; Gallistl, S.; Koestenberger, M.; Kutschera, J.; Leschnik, B.; Muntean, W. Alpha 2-macroglobulin enhances prothrombin activation and thrombin potential by inhibiting the anticoagulant protein C/protein S system in cord and adult plasma (2002), Thromb. Res., 105, 433-439.
[Nicolaes 2004] Nicolaes, G.A.F.; Sorensen, K.W.; Friedrich, U.; Tans, G.; Rosing, J.; Autin, L.; Dahlbaeck, B.; Villoutreix, B.O. Altered inactivation pathway of factor Va by activated protein C in the presence of heparin (2004), Eur. J. Biochem., 271, 2724-2736.
[Pecheniuk 2005] Pecheniuk, N.M.; Deguchi, H.; Griffin, J.H. Cholesterol enhances phospholipid-dependent activated protein C anticoagulant activity (2005), J. Thromb. Haemost., 3, 340-345.
[Ji 2004] Ji, S.L.; Du, H.Y.; Chi, Y.Q.; Cui, H.F.; Cao, J.C.; Geng, M.Y.; Guan, H.S. Effects of dermatan sulfate derivatives on platelet surface P-selectin expression and protein C activity in blood of inflammatory bowel disease patients (2004), World J. Gastroenterol., 10, 3485-3489.
[Qureshi 2008] Qureshi, S.H.; Manithody, C.; Bae, J.S.; Yang, L.; Rezaie, A.R. Autolysis loop restricts the specificity of activated protein C: analysis by FRET and functional assays (2008), Biophys. Chem., 134, 239-245.
[Maurissen 2008] Maurissen, L.F.; Thomassen, M.C.; Nicolaes, G.A.; Dahlbaeck, B.; Tans, G.; Rosing, J.; Hackeng, T.M. Re-evaluation of the role of the protein S-C4b binding protein complex in activated protein C-catalyzed factor Va-inactivation (2008), Blood, 111, 3034-3041.
[Khrenov 2006] Khrenov, A.V.; Ananyeva, N.M.; Saenko, E.L. Role of the B domain in proteolytic inactivation of activated coagulation factor VIII by activated protein C and activated factor X (2006), Blood Coagul. Fibrinolysis, 17, 379-388.
[Feistritzer 2006] Feistritzer, C.; Schuepbach, R.A.; Mosnier, L.O.; Bush, L.A.; Di Cera, E.; Griffin, J.H.; Riewald, M. Protective signaling by activated protein C is mechanistically linked to protein C activation on endothelial cells (2006), J. Biol. Chem., 281, 20077-20084.
[Preston 2006] Preston, R.J.; Ajzner, E.; Razzari, C.; Karageorgi, S.; Dua, S.; Dahlbaeck, B.; Lane, D.A. Multifunctional specificity of the protein C/activated protein C Gla domain (2006), J. Biol. Chem., 281, 28850-28857.
[Norstrom 2006] Norstrom, E.A.; Tran, S.; Steen, M.; Dahlbaeck, B. Effects of factor Xa and protein S on the individual activated protein C-mediated cleavages of coagulation factor Va (2006), J. Biol. Chem., 281, 31486-31494.
[Varfaj 2007] Varfaj, F.; Wakabayashi, H.; Fay, P.J. Residues surrounding Arg336 and Arg562 contribute to the disparate rates of proteolysis of factor VIIIa catalyzed by activated protein C (2007), J. Biol. Chem., 282, 20264-20272.
[Yang 2007] Yang, L.; Bae, J.S.; Manithody, C.; Rezaie, A.R. Identification of a specific exosite on activated protein C for interaction with protease-activated receptor 1 (2007), J. Biol. Chem., 282, 25493-25500.
[Yegneswaran 2007] Yegneswaran, S.; Kojima, Y.; Nguyen, P.M.; Gale, A.J.; Heeb, M.J.; Griffin, J.H. Factor Va residues 311-325 represent an activated protein C binding region (2007), J. Biol. Chem., 282, 28353-28361.
[Mosnier 2007] Mosnier, L.O.; Yang, X.V.; Griffin, J.H. Activated protein C mutant with minimal anticoagulant activity, normal cytoprotective activity, and preservation of thrombin activable fibrinolysis inhibitor-dependent cytoprotective functions (2007), J. Biol. Chem., 282, 33022-33033.
[Bae 2007] Bae, J.S.; Yang, L.; Manithody, C.; Rezaie, A.R. Engineering a disulfide bond to stabilize the calcium-binding loop of activated protein C eliminates its anticoagulant but not its protective signaling properties (2007), J. Biol. Chem., 282, 9251-9259.
[Tran 2008] Tran, S.; Norstrom, E.; Dahlbaeck, B. Effects of prothrombin on the individual activated protein C-mediated cleavages of coagulation factor Va (2008), J. Biol. Chem., 283, 6648-6655.
[Stephenson 2006] Stephenson, D.A.; Toltl, L.J.; Beaudin, S.; Liaw, P.C. Modulation of monocyte function by activated protein C, a natural anticoagulant (2006), J. Immunol., 177, 2115-2122.
[De Nanteuil 2006] De Nanteuil, G.; Gloanec, P.; Beguin, S.; Giesen, P.L.; Hemker, H.C.; Mennecier, P.; Rupin, A.; Verbeuren, T.J. Low molecular weight activated protein C inhibitors as a potential treatment for hemophilic disorders (2006), J. Med. Chem., 49, 5047-5050.
[Cimenti 2007] Cimenti, C.; Koestenberger, M.; Leschnik, B.; Haidl, H.; Muntean, W. The respective and combined anticoagulant effects of recombinant human activated protein C, melagatran and heparins using CAT (2007), Thromb. Res., 119, 361-367.
[Slofstra 2006] Slofstra, S.H.; ten Cate, H.; Spek, C.A. Signal transduction induced by activated protein C: no role in protection against sepsis? (2006), Trends Mol. Med., 12, 374-381.
[Elphick 2009] Elphick, G.F.; Sarangi, P.P.; Hyun, Y.M.; Hollenbaugh, J.A.; Ayala, A.; Biffl, W.L.; Chung, H.L.; Rezaie, A.R.; McGrath, J.L.; Topham, D.J.; Reichner, J.S.; Kim, M. Recombinant human activated protein C inhibits integrin-mediated neutrophil migration (2009), Blood, 113, 4078-4085.
[Takeyama 2008] Takeyama, M.; Nogami, K.; Saenko, E.L.; Soeda, T.; Nishiya, K.; Ogiwara, K.; Yoshioka, A.; Shima, M. Protein S down-regulates factor Xase activity independent of activated protein C: specific binding of factor VIII(a) to protein S inhibits interactions with factor IXa (2008), Br. J. Haematol., 143, 409-420.
[Toltl 2008] Toltl, L.J.; Beaudin, S.; Liaw, P.C.; Liaw, P.C. Activated protein C up-regulates IL-10 and inhibits tissue factor in blood monocytes (2008), J. Immunol., 181, 2165-2173.
[Bakoush 2008] Bakoush, O.; Ohlin, A.K.; Strandberg, K.; Kurkus, J. Low plasma activated protein C-protein C inhibitor complex concentration is associated with vascular access failure in hemodialysis patients (2008), Nephron. Clin. Pract., 110, c151-c157.
[Koelbel 2008] Koelbel, T.; Strandberg, K.; Donath, T.; Mattiasson, I.; Stenflo, J.; Lindblad, B. Activated protein C-protein C inhibitor complex in patients with abdominal aortic aneurysms: is it associated with diameter and growth rate? (2008), Vasc. Endovascular. Surg., 42, 135-140.
[Barhoover 2011] Barhoover, M.A.; Kalafatis, M. Cleavage at both Arg306 and Arg506 is required and sufficient for timely and efficient inactivation of factor Va by activated protein C (2011), Blood Coagul. Fibrinolysis, 22, 317-324.
[Schuepbach 2011] Schuepbach, R.A.; Velez, K.; Riewald, M. Activated protein C up-regulates procoagulant tissue factor activity on endothelial cells by shedding the TFPI Kunitz 1 domain (2011), Blood, 117, 6338-6346.
[Sen 2010] Sen, P.; Sahoo, S.; Pendurthi, U.R.; Rao, L.V. Zinc modulates the interaction of protein C and activated protein C with endothelial cell protein C receptor (2010), J. Biol. Chem., 285, 20410-20420.
[Nicolaes 2010] Nicolaes, G.A.; Bock, P.E.; Segers, K.; Wildhagen, K.C.; Dahlbaeck, B.; Rosing, J. Inhibition of thrombin formation by active site mutated (S360A) activated protein C (2010), J. Biol. Chem., 285, 22890-22900.
[Kim 2010] Kim, P.Y.; Nesheim, M.E. Down regulation of prothrombinase by activated protein C during prothrombin activation (2010), Thromb. Haemost., 104, 61-70.
[Wildhagen 2011] Wildhagen, K.C.; Lutgens, E.; Loubele, S.T.; Ten Cate, H.; Nicolaes, G.A. The structure-function relationship of activated protein C. Lessons from natural and engineered mutations (2011), Thromb. Haemost., 106, 1034-1045.
[Deangelis 2011] Deangelis, J.P.; Varfaj, F.; Wakabayashi, H.; Fay, P.J. The role of P4-P3 residues flanking Arg336 in facilitating activated protein C-catalyzed cleavage and inactivation of factor VIIIa (2011), Thromb. Res., 128, 470-476.
[Bach 2014] Bach, P.; Knerr, L.; Fjellstroem, O.; Hansson, K.; Mattsson, C.; Gustafsson, D. Design, synthesis, and SAR of a series of activated protein C (APC) inhibitors with selectivity against thrombin for the treatment of haemophilia (2014), Bioorg. Med. Chem. Lett., 24, 821-827.
[Satou 2015] Satou, M.; Nishi, Y.; Hishinuma, A.; Hosoda, H.; Kangawa, K.; Sugimoto, H. Identification of activated protein C as a ghrelin endopeptidase in bovine plasma (2015), J. Endocrinol., 224, 61-73.
[Quinn 2015] Quinn, L.M.; Drakeford, C.; O'Donnell, J.S.; Preston, R.J. Engineering activated protein C to maximize therapeutic efficacy (2015), Biochem. Soc. Trans., 43, 691-695 .
[Griffin 2018] Griffin, J.H.; Zlokovic, B.V.; Mosnier, L.O. Activated protein C, protease activated receptor 1, and neuroprotection (2018), Blood, 132, 159-169 .
[Minhas 2017] Minhas, N.; Xue, M.; Jackson, C.J. Activated protein C binds directly to Tie2 possible beneficial effects on endothelial barrier function (2017), Cell. Mol. Life Sci., 74, 1895-1906 .